One subsystem of Sco-GEM, a genome-scale metabolic model of Streptomyces coelicolor A3(2): 20 reactions and 23 genes.
The model file names no subsystems; reactions are grouped by the subsystem or pathway that their identifiers have in BiGG, VMH, KEGG or MetaCyc, so a group may be only a fragment of its pathway.

1. 3-hydroxyisobutyryl-CoA hydrolase, EC 3.1.2.4
   (S)-3-Hydroxyisobutyryl-CoA + H2O -> (S)-3-Hydroxyisobutyrate + Coenzyme A + H+  (cytoplasm)

2. acetolactate synthase, EC 2.2.1.6
   H+ + 2 Pyruvate -> (S)-2-Acetolactate + CO2  (cytoplasm)
   Genes: (SCO5512 or SCC57A.40c [SCO2769] or SCO6584) and ilvH [SCO5513]

3. 2,3-dihydroxy-isovalerate:NADP+ oxidoreductase (isomerizing);(R)-2,3-dihydroxy-3-methylbutanoate isomeroreductase, EC 1.1.1.86
   (R)-2,3-Dihydroxy-3-methylbutanoate + Nicotinamide adenine dinucleotide phosphate <-> (S)-2-Acetolactate + H+ + Nicotinamide adenine dinucleotide phosphate - reduced  (cytoplasm)
   Genes: SCO5514 or SCO7154

4. dihydroxy-acid dehydratase (2,3-dihydroxy-3-methylbutanoate), EC 4.2.1.9
   (R)-2,3-Dihydroxy-3-methylbutanoate -> 3-Methyl-2-oxobutanoate + H2O  (cytoplasm)
   Genes: SCG11A.07c [SCO1176] or SCI7.06c [SCO1888] or SCE7.12c [SCO3345]

5. 2-isopropylmalate synthase, EC 2.3.3.13
   3-Methyl-2-oxobutanoate + Acetyl-CoA + H2O <-> 3-Carboxy-3-hydroxy-4-methylpentanoate + Coenzyme A + H+  (cytoplasm)
   Genes: SCO2528 or SC1C2.10 [SCO5529]

6. 2-isopropylmalate hydratase, EC 4.2.1.33
   2-Isopropylmaleate + H2O <-> 3-Carboxy-3-hydroxy-4-methylpentanoate  (cytoplasm)
   Genes: leuC [SCO5553] and leuD [SCO5554]

7. valine dehydrogenase (NAD, irreversible), EC 1.4.1.23
   H2O + Nicotinamide adenine dinucleotide + L-Valine <-> 3-Methyl-2-oxobutanoate + H+ + Nicotinamide adenine dinucleotide - reduced + Ammonium  (cytoplasm)
   Genes: SCO4089

8. valine transaminase, EC 2.6.1.42
   3-Methyl-2-oxobutanoate + L-Glutamate <-> 2-Oxoglutarate + L-Valine  (cytoplasm)
   Genes: SCL11.02c [SCO1546] or ilvE [SCO5523]

9. isoleucine transaminase, EC 2.6.1.42
   (S)-3-Methyl-2-oxopentanoate + L-Glutamate <-> 2-Oxoglutarate + L-Isoleucine  (cytoplasm)
   Genes: SCL11.02c [SCO1546] or ilvE [SCO5523]

10. leucine transaminase, EC 2.6.1.42
   4-Methyl-2-oxopentanoate + L-Glutamate <-> 2-Oxoglutarate + L-Leucine  (cytoplasm)
   Genes: SCL11.02c [SCO1546] or ilvE [SCO5523]

11. L-leucine:NAD+ oxidoreductase (deaminating), EC 1.4.1.9
   H2O + L-Leucine + Nicotinamide adenine dinucleotide <-> 4-Methyl-2-oxopentanoate + H+ + Nicotinamide adenine dinucleotide - reduced + Ammonium  (cytoplasm)
   Genes: SCO4089

12. valinemdashpyruvate aminotransferase, EC 2.6.1.66
   Pyruvate + L-Valine <-> 3-Methyl-2-oxobutanoate + L-Alanine  (cytoplasm)
   Genes: 2SCK36.07c [SCO4984] or SC2H4.04c [SCO6222]

13. 3-isopropylmalate dehydrogenase, EC 1.1.1.85
   3-Carboxy-2-hydroxy-4-methylpentanoate + Nicotinamide adenine dinucleotide <-> 3-Carboxy-4-methyl-2-oxopentanoate + H+ + Nicotinamide adenine dinucleotide - reduced  (cytoplasm)
   Genes: leuB [SCO5522]

14. 2-Oxo-4-methyl-3-carboxypentanoate decarboxylation, EC 1.1.1.85
   3-Carboxy-4-methyl-2-oxopentanoate + H+ -> 4-Methyl-2-oxopentanoate + CO2  (cytoplasm)
   Genes: leuB [SCO5522]

15. 3-isopropylmalate dehydratase, EC 4.2.1.33
   3-Carboxy-2-hydroxy-4-methylpentanoate <-> 2-Isopropylmaleate + H2O  (cytoplasm)
   Genes: leuC [SCO5553] and leuD [SCO5554]

16. methylmalonate-semialdehyde dehydrogenase, EC 1.2.1.27
   CPD-12179 + Coenzyme A + H2O + Nicotinamide adenine dinucleotide -> H+ + Bicarbonate + Nicotinamide adenine dinucleotide - reduced + Propanoyl-CoA  (cytoplasm)
   Genes: SCO2726

17. L-threonine deaminase, EC 4.3.1.19
   L-Threonine -> 2-Oxobutanoate + Ammonium  (cytoplasm)
   Genes: SCF43A.11c [SCO0821] or 2SCK31.22 [SCO4962] or SCO7292

18. 2-aceto-2-hydroxybutanoate synthase, EC 2.2.1.6
   2-Oxobutanoate + H+ + Pyruvate -> (S)-2-Aceto-2-hydroxybutanoate + CO2  (cytoplasm)
   Genes: (SCO5512 or SCC57A.40c [SCO2769] or SCO6584) and ilvH [SCO5513]

19. ketol-acid reductoisomerase (2-Aceto-2-hydroxybutanoate), EC 1.1.1.86
   (S)-2-Aceto-2-hydroxybutanoate + H+ + Nicotinamide adenine dinucleotide phosphate - reduced -> (R)-2,3-Dihydroxy-3-methylpentanoate + Nicotinamide adenine dinucleotide phosphate  (cytoplasm)
   Genes: SCO5514 or SCO7154

20. Dihydroxy-acid dehydratase (2,3-dihydroxy-3-methylpentanoate), EC 4.2.1.9
   (R)-2,3-Dihydroxy-3-methylpentanoate -> (S)-3-Methyl-2-oxopentanoate + H2O  (cytoplasm)
   Genes: SCG11A.07c [SCO1176] or SCI7.06c [SCO1888] or SCE7.12c [SCO3345]

Genes: SCO5512, SCC57A.40c, SCO6584, ilvH, SCG11A.07c, SCI7.06c, SCE7.12c, SCL11.02c, ilvE, leuB, leuC, leuD, SCO2528, SC1C2.10, SCO5514, SCO7154, SCO4089, SCO2726, SCF43A.11c, 2SCK31.22, SCO7292, 2SCK36.07c, SC2H4.04c

Subsystem: Valine, leucine, and isoleucine metabolism